# Ohioensin-A
KEGG compound C09956

[Properties]
* Formula: C23H16O5
* Exact mass: 372.0998
* Mol weight: 372.37

[Cross-references]
* CAS: 121353-47-7
* PubChem: 12142
* ChEBI: 7732
* KNApSAcK: C00003009
* NIKKAJI: J2.771.395E
